Organism: Escherichia coli K-12 MG1655
Location: Cell inner membrane; Multi-pass membrane protein
General function: Involved in transporter activity
Specific function: Probably part of a binding-protein-dependent transport system. Probably responsible for the translocation of the substrate across the membrane

Metabolites
Adenosine triphosphate; ADP; D-Galactose; Hydrogen ion; Phosphate; Ribose; Water

Gene Ontology
Component: cell part; membrane
Function: transporter activity
Process: establishment of localization; transport

References
PMID 9278503, PMID 7610040, PMID 15919996, PMID 16738553

Protein: Inner membrane ABC transporter permease protein ytfT (ytfT, b4230, UniProt P39328)